Reaction: PMF [side 1] + glycerol [side 1] = PMF [side 2] + glycerol [side 2]
Mass and charge balanced. Transport between compartments.
Compounds:
- PMF (MNXM01; mnx:PMF), H, charge 1, SMILES [H+]
- glycerol (MNXM89612; chebi:17754), C3H8O3, charge 0, SMILES OCC(O)CO

The same reaction in each source database:
- BiGG: Glycerol [cytosol] + H+ [cytosol] = Glycerol [extracellular] + H+ [extracellular]
- BiGG: Glycerol [chloroplast] + H+ [chloroplast] = Glycerol [cytosol] + H+ [cytosol]
- SABIO-RK: H+ [inside] + Glycerol [inside] <=> H+ [outside] + Glycerol [outside]
- ModelSEED: H+ [outside] + Glycerol [outside] = H+ [inside] + Glycerol [inside]
- ModelSEED: H+ [inside] + Glycerol [inside] = H+ [outside] + Glycerol [outside]

Names: Glycerol transport via symport; Glycerol:H+ symporter, chloroplast; 13938; TRANS-RXNAVI-26524.ce.brachyexp.GLYCEROL_GLYCEROL; Glycerol transport via proton symport; Glycerol:H+ symporter; glycerol transport via symport; R_GLYCth

Source identifiers: BiGG GLYCt2, BiGG GLYCth, SABIO-RK 13938#1, ModelSEED rxn12529, ModelSEED rxn34380
MetaNetX MNXR100344
